EC 2.1.1.196: cobalt-precorrin-6B (C(15))-methyltransferase [decarboxylating]

Reaction catalysed:
- Co-precorrin-6B + S-adenosyl-L-methionine = Co-precorrin-7 + S-adenosyl-L-homocysteine + CO2
Other names: cobalt-precorrin-6Y (C(15))-methyltransferase [decarboxylating]
Comments:
- This enzyme, which participates in the anaerobic (early cobalt insertion) adenosylcobalamin biosynthesis pathway, catalyzes both methylation at C-15 and decarboxylation of the C-12 acetate side chain of cobalt-precorrin-6B.
- The equivalent activity in the aerobic adenosylcobalamin biosynthesis pathway is catalyzed by the bifunctional enzyme EC 2.1.1.132.
Class: Transferases (EC 2.-.-.-) > Transferring one-carbon groups (EC 2.1.-.-) > Methyltransferases (EC 2.1.1.-)
Rhea reactions: Co-precorrin-6B + S-adenosyl-L-methionine = Co-precorrin-7 + S-adenosyl-L-homocysteine + CO2 (RHEA:36067)
Pathways recorded on its proteins:
- Cofactor biosynthesis; adenosylcobalamin biosynthesis; cob(II)yrinate a,c-diamide from sirohydrochlorin (anaerobic route) (28)

Swiss-Prot proteins (28 in 28 organisms):
- Archaeoglobus fulgidus (strain ATCC 49558 / DSM 4304 / JCM 9628 / NBRC 100126 / VC-16): cbiT (O29526)
- Halobacterium salinarum (strain ATCC 700922 / JCM 11081 / NRC-1) (Halobacterium halobium): cbiT (Q9HPN4)
- Methanobrevibacter smithii (strain ATCC 35061 / DSM 861 / OCM 144 / PS): cbiT (A5UJR5)
- Methanocaldococcus jannaschii (strain ATCC 43067 / DSM 2661 / JAL-1 / JCM 10045 / NBRC 100440) (Methanococcus jannaschii): cbiT (Q57836)
- Methanococcus maripaludis (strain C5 / ATCC BAA-1333): cbiT (A4FWV6)
- Methanococcus maripaludis (strain C6 / ATCC BAA-1332): cbiT (A9AA91)
- Methanococcus maripaludis (strain C7 / ATCC BAA-1331): cbiT (A6VGG1)
- Methanococcus maripaludis (strain DSM 14266 / JCM 13030 / NBRC 101832 / S2 / LL): cbiT (P61820)
- Methanococcus vannielii (strain ATCC 35089 / DSM 1224 / JCM 13029 / OCM 148 / SB): cbiT (A6UPM1)
- Methanosarcina acetivorans (strain ATCC 35395 / DSM 2834 / JCM 12185 / C2A): cbiT (Q8TI93)
- Methanosarcina mazei (strain ATCC BAA-159 / DSM 3647 / Goe1 / Go1 / JCM 11833 / OCM 88) (Methanosarcina frisia): cbiT (Q8PY64)
- Methanothermobacter thermautotrophicus (strain ATCC 29096 / DSM 1053 / JCM 10044 / NBRC 100330 / Delta H) (Methanobacterium thermoautotrophicum): cbiT (O26249)
- Priestia megaterium (Bacillus megaterium): cbiET (O87694)
- Pyrobaculum aerophilum (strain ATCC 51768 / DSM 7523 / JCM 9630 / CIP 104966 / NBRC 100827 / IM2): cbiT (Q8ZZA9)
- Pyrobaculum calidifontis (strain DSM 21063 / JCM 11548 / VA1): cbiT (A3MWC5)
- Saccharolobus islandicus (strain L.S.2.15 / Lassen #1) (Sulfolobus islandicus): cbiT (C3MJI5)
- Saccharolobus islandicus (strain M.14.25 / Kamchatka #1) (Sulfolobus islandicus): cbiT (C3MTW8)
- Saccharolobus islandicus (strain M.16.27) (Sulfolobus islandicus): cbiT (C3N0H8)
- Saccharolobus islandicus (strain M.16.4 / Kamchatka #3) (Sulfolobus islandicus): cbiT (C4KJM8)
- Saccharolobus islandicus (strain Y.G.57.14 / Yellowstone #1) (Sulfolobus islandicus): cbiT (C3N8G6)
- Saccharolobus islandicus (strain Y.N.15.51 / Yellowstone #2) (Sulfolobus islandicus): cbiT (C3NJQ5)
- Saccharolobus solfataricus (strain ATCC 35092 / DSM 1617 / JCM 11322 / P2) (Sulfolobus solfataricus): cbiT (Q97WC7)
- Salmonella typhi: cbiT (Q8Z5M9)
- Salmonella typhimurium (strain LT2 / SGSC1412 / ATCC 700720): cbiT (Q05632)
- Sulfolobus acidocaldarius (strain ATCC 33909 / DSM 639 / JCM 8929 / NBRC 15157 / NCIMB 11770): cbiT (Q4JBL7)
- Sulfurisphaera tokodaii (strain DSM 16993 / JCM 10545 / NBRC 100140 / 7) (Sulfolobus tokodaii): cbiT (Q96ZL5)
- Thermoplasma acidophilum (strain ATCC 25905 / DSM 1728 / JCM 9062 / NBRC 15155 / AMRC-C165): cbiT (Q9HKE4)
- Thermoplasma volcanium (strain ATCC 51530 / DSM 4299 / JCM 9571 / NBRC 15438 / GSS1): cbiT (Q97A64)
